L-lysine biosynthesis via DAP pathway in Chloroherpeton thalassium (strain ATCC 35110 / GB-78)

Class: Amino-acid biosynthesis

Sub-pathway: (S)-tetrahydrodipicolinate from L-aspartate
Step 3 of 4: 4-hydroxy-tetrahydrodipicolinate synthase, gene dapA (Ctha_1979), UniProt B3QUT2, EC 4.3.3.7
  L-aspartate 4-semialdehyde + pyruvate = (2S,4S)-4-hydroxy-2,3,4,5-tetrahydrodipicolinate + H2O + H(+) [RHEA:34171]
  Location: Cytoplasm
  Evidence for the pathway: by sequence model
Step 4 of 4: 4-hydroxy-tetrahydrodipicolinate reductase, gene dapB (Ctha_2652), UniProt B3QYM8, EC 1.17.1.8
  (S)-2,3,4,5-tetrahydrodipicolinate + NAD(+) + H2O = (2S,4S)-4-hydroxy-2,3,4,5-tetrahydrodipicolinate + NADH + H(+) [RHEA:35323]
  (S)-2,3,4,5-tetrahydrodipicolinate + NADP(+) + H2O = (2S,4S)-4-hydroxy-2,3,4,5-tetrahydrodipicolinate + NADPH + H(+) [RHEA:35331]
  Location: Cytoplasm
  Function: Catalyzes the conversion of 4-hydroxy-tetrahydrodipicolinate (HTPA) to tetrahydrodipicolinate.
  Evidence for the pathway: by sequence model
